EC 4.2.2.2: pectate lyase (BRENDA) (part 9 of 9)
Reaction: Eliminative cleavage of (1->4)-alpha-D-galacturonan to give oligosaccharides with 4-deoxy-alpha-D-galact-4-enuronosyl groups at their non-reducing ends

Protein in Bacillus sp. (in: Bacteria) BP-23: pelA (Q9X6Z2) (BP-23) [Soriano 2000]
Substrates and products in Bacillus sp. (in: Bacteria) BP-23: pectin -> ? (of methyl esterification degree from 22-89%. Similar activity on polygalacturonic acid and on 89% esterified citrus pectin) [Soriano 2000]; polygalacturonate -> ? [Soriano 2000]

Protein in Thermoclostridium stercorarium F-9: pel9A (Q76EC9) [Si Si 2005]
Substrates and products in Thermoclostridium stercorarium F-9: pectin -> ? (apple or citrus pectin, activity with pectin is lower than activity with polygalacturonate) [Si Si 2005]; polygalacturonic acid -> ? [Si Si 2005]

Substrates and products in Aspergillus nidulans GR5: PelA efficiently macerates mung bean hypocotyls and potato tuber tissues into single cells [Zhao 2007]; pectin -> ? (low-esterified pectin (30%) is the optimum substrate for the PelA, higher-esterified pectin is hardly cleaved) [Zhao 2007]; polygalacturonic acid -> ? [Zhao 2007]

Protein in Vitis vinifera: Pel (Q9M505) [Schlosser 2008]
Source tissue in Vitis vinifera: cell wall-modifying and aquaporin gene expression profiles follow similar trends in exocarp and mesocarp tissues throughout berry development, with the exception of the up-regulation of pectin methylesterase, pectate lyase, two aquaporin genes (AQ1 and AQ2), and two expansin genes (EXP3 and EXPL) during stage II, which is delayed in the exocarp tissue compared with mesocarp tissue [Schlosser 2008]
Names used in Vitis vinifera: pectate lyase [Schlosser 2008]

Protein in Bacillus sp. (in: Bacteria) RN1: pel (B1B6T1) [Sukhumsiirchart 2009]
Substrates and products in Bacillus sp. (in: Bacteria) RN1: polygalacturonic acid -> 4,5-unsaturated digalacturonic acid + 4,5-unsaturated trigalacturonic acid + oligogalacturonic acid (product: unsaturated di- and trigalacturonic acids are mainly formed as the final products of degradation by Pel SWU) [Sukhumsiirchart 2009]; polygalacturonic acid -> unsaturated oligogalacturonate + ? (specific substrate, enzyme activity decreases when the methoxyl content of the substrate increases) [Sukhumsiirchart 2009]

Protein in Xanthomonas campestris pv. campestris: studied in [Hsiao 2009]
Expression in Xanthomonas campestris pv. campestris: up-regulated (polygalacturonic acid and CaCl2 induce the expression of the pelA1 gene, cAMP receptor protein-like protein and RpfF (an enoyl-CoA hydratase homologue that is required for the synthesis of cis-11-methyl-2-dodecenoic acid) positively regulate pelA1 transcription) [Hsiao 2009]
Names used in Xanthomonas campestris pv. campestris: PelA [Hsiao 2009]

Protein in Bacillus sp. (in: Bacteria) P4-N: studied in [Payasi 2009]
Substrates and products in Bacillus sp. (in: Bacteria) P4-N: pectin -> ? [Payasi 2009]; polygalacturonate -> unsaturated oligogalacturonides (pectate lyase cleaves the alpha-1,4 glycosidic bonds of polygalacturonate via a beta-elimination reaction) [Payasi 2009]

Protein in Paenibacillus amylolyticus 27C64: pelA (D3JTC1), pelB (D3JTC2) (pelA (D3JTC1): PelA; gene pelA; pelB (D3JTC2): gene pelB) [Boland 2010]
Substrates and products in Paenibacillus amylolyticus 27C64: substrates are highly methylated pectin and polygalacturonic acid, substrate specificity of PelA, overview [Boland 2010]; substrates are highly methylated pectin and polygalacturonic acid, substrate specificity of PelB, overview [Boland 2010]

Protein in Bacillus cereus: studied in [Ouattara 2011]
Function in Bacillus cereus: implication of Bacillus sp. in the production of pectinolytic enzymes during cocoa fermentation [Ouattara 2011]
Source tissue in Bacillus cereus: pectate lyase production in Bacilli studied is modulated by the growth phase and by the carbon source present in the medium, low level expressionin Bacillus cereus [Ouattara 2011]

Protein in Bacillus thuringiensis: studied in [Ouattara 2011]
Function in Bacillus thuringiensis: implication of Bacillus sp. in the production of pectinolytic enzymes during cocoa fermentation [Ouattara 2011]
Source tissue in Bacillus thuringiensis: pectate lyase production in Bacilli studied is modulated by the growth phase and by the carbon source present in the medium. low level expressioni n Bacillus thuringiensis [Ouattara 2011]

Protein in Lysinibacillus sphaericus: studied in [Ouattara 2011]
Function in Lysinibacillus sphaericus: implication of Bacillus sp. in the production of pectinolytic enzymes during cocoa fermentation [Ouattara 2011]
Source tissue in Lysinibacillus sphaericus: pectate lyase production in Bacilli studied is modulated by the growth phase and by the carbon source present in the medium, low level expressionin Bacillus sphaericus [Ouattara 2011]

Protein in Georgenia muralis JAM 3H7-3: studied in [Sasaki 2015]
Substrates and products in Georgenia muralis JAM 3H7-3: best substrates are pectates with a degree of esterification of 14%, and relative degradation rates for pectic substrates with degree of esterification between 5 and 75% are more than 60% [Sasaki 2015]; polygalacturonate -> unsaturated oligogalacturonides [Sasaki 2015]

Protein in Populus trichocarpa: studied in [Bai 2017]
Function in Populus trichocarpa: physiological function (analysis of 30 pectate lyase-like genes in Populus trichocarpa. Most of the PL1 genes from subgroups Ia and Ib are highly expressed in xylem. Isoform PL1-18 from subgroup Ia is preferentially expressed in developing primary xylem and in xylem cells that are developing secondary walls. Overexpression of PL1-18 in poplar reduces plant growth and xylem development. Reduced secondary cell wall thickening and irregular xylem cells are observed in the transgenic trees, probably due to their lower pectin content) [Bai 2017]
Source tissue in Populus trichocarpa: xylem (most of the pectate lyase-like PL1 genes from subgroups Ia and Ib are highly expressed in xylem) [Bai 2017]

Protein in Bacillus subtilis RCK: I0BWH3 [Kumar 2015]
Substrates and products in Bacillus subtilis RCK: citrus pectin -> unsaturated oligogalacturonides [Kumar 2015]; polygalacturonate -> unsaturated oligogalacturonides [Kumar 2015]

Protein in Bacillus subtilis PB1: A0A286K338 [Zhou 2017c]
Substrates and products in Bacillus subtilis PB1: citrus pectin -> unsaturated oligogalacturonate [Zhou 2017c]; polygalacturonate -> unsaturated oligogalacturonides [Zhou 2017c]

Protein in Bacillus sp. (in: Bacteria) KSM-P7: studied in [Kobayashi 1999a]
Substrates and products in Bacillus sp. (in: Bacteria) KSM-P7: polygalacturonic acid -> unsaturated oligogalacturonate [Kobayashi 1999a]

Protein in Fusarium oxysporum: f. sp. lycopersici [Huertas-Gonzalez 1999]
Post-translational modification in Fusarium oxysporum: side-chain modification (one putative N-glycosylation site) [Huertas-Gonzalez 1999]

Protein in Bacillus subtilis IFO3134: IFO3134 [Matsumoto 2002]
Substrates and products in Bacillus subtilis IFO3134: polygalacturonic acid -> ? [Matsumoto 2002]

Protein in Nocardiopsis sp. TOA-1: TOA-1 [Mitsuiki 2002]
Substrates and products in Nocardiopsis sp. TOA-1: polygalacturonic acid -> ? (random cleavage) [Mitsuiki 2002]

Protein in Musa acuminata Harichhal: studied in [Payasi 2004]
Substrates and products in Musa acuminata Harichhal: polygalacturonate -> unsaturated oligogalacturonides [Payasi 2004]

Protein in Bacillus subtilis WSHB04-02: studied in [Zhuge 2007]
Substrates and products in Bacillus subtilis WSHB04-02: polygalacturonate -> unsaturated oligo-galacturonides (the enzyme produces unsaturated oligo-galacturonides including unsaturated tri-galacturonic acid and unsaturated bi-galacturonic acid but not unsaturated mono-galacturonic acid) [Zhuge 2007]

Protein in Streptomyces thermocarboxydus B1: pelA (C6L867) [Tonouchi 2010]
Substrates and products in Streptomyces thermocarboxydus B1: polygalacturonate -> unsaturated 4,5-digalacturonate + unsaturated 4,5-trigalacturonate [Tonouchi 2010]

Protein in Thermotoga maritima MSB8 / DSM 3109 / ATCC 43589: studied in [Li 2009]
Substrates and products in Thermotoga maritima MSB8 / DSM 3109 / ATCC 43589: polygalacturonate -> unsaturated oligogalacturonides [Li 2009]

Protein in Paenibacillus campinasensis BL11: D8WN00 [Ko 2011]
Substrates and products in Paenibacillus campinasensis BL11: pectate -> ? (i.e. polygalacturonic acid, cleavage of the pectate alpha-1,4-glycosidic bond by Pel-BL11) [Ko 2011]

Protein in Bacillus pumilus BS22: D8X181 (isolated from fermenting cocoa beans) [Ouattara 2010]
Substrates and products in Bacillus pumilus BS22: substrates are 45% methylated pectin or polygalacturonate [Ouattara 2010]

Protein in Bacillus subtilis BS66: D8X180 (isolated from fermenting cocoa beans) [Ouattara 2010]
Substrates and products in Bacillus subtilis BS66: substrates are 45% methylated pectin or polygalacturonate [Ouattara 2010]

Protein in Penicillium sp. 'occitanis' CT1: studied in [Damak 2011]
Natural substrates and products in Penicillium sp. 'occitanis' CT1: polygalacturonic acid -> ? [Damak 2011]

Protein in Caldicellulosiruptor bescii DSM 6725: Athe_1854 (B9MKT4) [Alahuhta 2015]
Substrates and products in Caldicellulosiruptor bescii DSM 6725: reaction mechanism can be explained by an antiperiplanar trans-elimination reaction, in which Lys108 abstracts a proton from the C5 atom. An acidified water molecule completes the anti beta-elimination reaction by protonating the O4 atom of the substrate. Both the C5 hydrogen and C4 hydroxyl groups of the substrate must be orientated in axial configurations [Alahuhta 2015]

Protein in Bacillus pumilus ATCC 7061: studied in [Liang 2015]
Substrates and products in Bacillus pumilus ATCC 7061: polygalacturonate -> unsaturated oligogalacturonides [Liang 2015]

Protein in Verticillium dahliae Vd991: PEL1 (G2X8L4) [Yang 2018]
Substrates and products in Verticillium dahliae Vd991: polygalacturonate -> unsaturated oligogalacturonides [Yang 2018]

Protein in Pectobacterium carotovorum IFO3830: IFO3830 [Ding 2001]

Protein in Bacillus sp. (in: Bacteria) BP-7 / Paenibacillus sp. BP-23: studied in [Soriano 2005]

Protein in Lachnospira multipara D32: studied in [Paggi 2005]

Protein in Aspergillus clavatus: plyE (A1C4B8) [Yadav 2009]

Protein in Aspergillus fischeri: plyF (A1D5E3) [Yadav 2009]

Protein in Aspergillus fumigatus: plyA (Q4WIT0) [Yadav 2009]

Protein in Aspergillus oryzae: studied in [Yadav 2009]

Protein in Penicillium citrinum: A2I7W3 [Yadav 2009]

Protein in Musa acuminata Nangka: studied in [Wijenthiran 2010]

Protein in Dickeya dadantii 3937: nine pel genes, pelA to pelE, pelI, pelL, pelX, and pelZ [Yamazaki 2011]

Protein in Pectobacterium carotovorum ZT0505: subsp. carotovorum [Ni 2010]

Protein in Priestia megaterium AK2: studied in [Mukhopadhyay 2012]

Protein in Bacillus subtilis TCCC11286: isolated from soil of a saline-alkaline field in Tianjin, China, gene Bsu11286Pel [Liu 2012]

Protein in Acetivibrio thermocellus DSM 1237: Cthe_2179 (A3DHF2) [Chakraborty 2015]

References:
[Kobayashi 1999a] Kobayashi, T.; Hatada, Y.; Higaki, N.; Lusterio, D.D.; Ozawa, T.; Koike, K.; Kawai, S.; Ito, S. Enzymatic properties and deduced amino acid sequence of a high-alkaline pectate lyase from an alkaliphilic Bacillus isolate (1999), Biochim. Biophys. Acta, 1427, 145-154.
[Huertas-Gonzalez 1999] Huertas-Gonzalez, M.D.; Ruiz-Roldan, M.C.; Roncero, M.I.G.; diPietro, A. Cloning and characterization of pl1 encoding an in planta-secreted pectate lyase of Fusarium oxysporum (1999), Curr. Genet., 35, 36-40.
[Matsumoto 2002] Matsumoto, T.; Katsura, D.; Kondo, A.; Fukuda, H. Efficient secretory overexpression of Bacillus subtilis pectate lyase in Escherichia coli and single-step purification (2002), Biochem. Eng. J., 12, 175-179.
[Ding 2001] Ding, F.; Noritomi, H.; Nagahama, K. Optimization of fermentation conditions for preparation of polygalacturonic acid transeliminase by Erwinia carotovora IFO3830 (2001), Biotechnol. Prog., 17, 311-317.
[Mitsuiki 2002] Mitsuiki, S.; Eguchi, H.; Hara, Y.; Sakai, M.; Moriyama, Y.; Goto, M.; Furukawa, K. Purification and some properties of pectate lyase from alkaliphilic Nocardiopsis sp. TOA-1 (2002), J. Appl. Glycosci., 49, 497-500.
[Soriano 2000] Soriano, M.; Blanco, A.; Diaz, P.; Pastor, F.I. An unusual pectate lyase from a Bacillus sp. with high activity on pectin: cloning and characterization (2000), Microbiology, 146, 89-95.
[Si Si 2005] Si Si, H.; Kurokawa, J.; Suryani; Kimura, T.; Ohmiya, K.; Sakka, K. A novel thermophilic pectate lyase containing two catalytic modules of Clostridium stercorarium (2005), Biosci. Biotechnol. Biochem., 69, 2138-2145.
[Soriano 2005] Soriano, M.; Diaz, P.; Pastor, F.I. Pectinolytic systems of two aerobic sporogenous bacterial strains with high activity on pectin (2005), Curr. Microbiol., 50, 114-118.
[Paggi 2005] Paggi, R.A.; Rodriguez, C.; Fay, J.P. Growth and pectate-lyase activity of the ruminal bacterium Lachnospira multiparus in the presence of short-chain organic acids (2005), Lett. Appl. Microbiol., 41, 434-439.
[Payasi 2004] Payasi, A.; Misra, P.C.; Sanwal, G.G. Effect of phytohormones on pectate lyase activity in ripening Musca acuminata (2004), Plant Physiol. Biochem., 42, 861-865.
[Zhuge 2007] Zhuge, B.; Du, G.C.; Shen, W.; Zhuge, J.; Chen, J. Efficient secretory expression of an alkaline pectate lyase gene from Bacillus subtilis in E. coli and the purification and characterization of the protein (2007), Biotechnol. Lett., 29, 405-410.
[Zhao 2007] Zhao, Q.; Yuan, S.; Zhang, Y.; Zhu, H.; Dai, C.; Yang, F.; Han, F. Expression, purification and characterization of pectate lyase A from Aspergillus nidulans in Escherichia coli (2007), World J. Microbiol. Biotechnol., 23, 1057-1064.
[Schlosser 2008] Schlosser, J.; Olsson, N.; Weis, M.; Reid, K.; Peng, F.; Lund, S.; Bowen, P. Cellular expansion and gene expression in the developing grape (Vitis vinifera L.) (2008), Protoplasma, 232, 255-265.
[Yadav 2009] Yadav, P.K.; Singh, V.K.; Yadav, S.; Yadav, K.D.; Yadav, D. In silico analysis of pectin lyase and pectinase sequences (2009), Biochemistry, 74, 1049-1055.
[Sukhumsiirchart 2009] Sukhumsiirchart, W.; Kawanishi, S.; Deesukon, W.; Chansiri, K.; Kawasaki, H.; Sakamoto, T. Purification, characterization, and overexpression of thermophilic pectate lyase of Bacillus sp. RN1 isolated from a hot spring in Thailand (2009), Biosci. Biotechnol. Biochem., 73, 268-273.
[Tonouchi 2010] Tonouchi, A.; Hara, Y.; Umehara, R.; Sanuki, T.; Fukusawa, T.; Miyairi, K. Cloning of the gene encoding an endo-acting pectate lyase from Streptomyces thermocarboxydus (2010), Biosci. Biotechnol. Biochem., 74, 433-436.
[Hsiao 2009] Hsiao, Y.M.; Fang, M.C.; Sun, P.F.; Tseng, Y.H. Clp and RpfF up-regulate transcription of pelA1 gene encoding the major pectate lyase in Xanthomonas campestris pv. campestris (2009), J. Agric. Food Chem., 57, 6207-6215.
[Li 2009] Li, P.; Jing, Q.; Shao, W. Expression, purification and characterization of a thermostable pectate lyase from Thermotoga maritima (2009), Sheng Wu Gong Cheng Xue Bao, 25, 223-229.
[Payasi 2009] Payasi, A.; Sanwal, R.; Sanwal, G. Microbial pectate lyases: Characterization and enzymological properties (2009), World J. Microbiol. Biotechnol., 25, 1-14.
[Wijenthiran 2010] Wijenthiran, K.; Boyce, A.; Chandran, S. Biochemical and molecular characterisation of pectate lyase in ripening Nangka (AAB) bananas (2010), Acta Hortic., 875, 329-340.
[Ko 2011] Ko, C.; Tsai, C.; Tu, J.; Tang, S.; Liu, C. Expression and thermostability of Paenibacillus campinasensis BL11 pectate lyase and its applications in bast fibre processing (2011), Ann. Appl. Biol., 158, 218-225.
[Ouattara 2010] Ouattara, H.G.; Reverchon, S.; Niamke, S.L.; Nasser, W. Biochemical properties of pectate lyases produced by three different Bacillus strains isolated from fermenting cocoa beans and characterization of their cloned genes (2010), Appl. Environ. Microbiol., 76, 5214-5220.
[Boland 2010] Boland, W.E.; Henriksen, E.D.; Doran-Peterson, J. Characterization of two Paenibacillus amylolyticus strain 27C64 pectate lyases with activity on highly methylated pectin (2010), Appl. Environ. Microbiol., 76, 6006-6009.
[Yamazaki 2011] Yamazaki, A.; Li, J.; Hutchins, W.C.; Wang, L.; Ma, J.; Ibekwe, A.M.; Yang, C.H. Commensal effect of pectate lyases secreted from Dickeya dadantii on proliferation of Escherichia coli O157:H7 EDL933 on lettuce leaves (2011), Appl. Environ. Microbiol., 77, 156-162.
[Ouattara 2011] Ouattara, H.G.; Reverchon, S.; Niamke, S.L.; Nasser, W. Molecular identification and pectate lyase production by Bacillus strains involved in cocoa fermentation (2011), Food Microbiol., 28, 1-8.
[Ni 2010] Ni, L.; Guo, L.; Custers, J.; Zhang, L. Characterization of calla lily soft rot caused by Pectobacterium carotovorum subsp. carotovorum ZT0505: bacterial growth and pectate lyase activity under different conditions (2010), J. Plant Pathol., 92, 421-428.
[Damak 2011] Damak, N.; Hadj-Taieb, N.; Bonnin, E.; Ben Bacha, A.; Gargouri, A. Purification and biochemical characterization of a novel thermoactive fungal pectate lyase from Penicillium occitanis (2011), Process Biochem., 46, 888-893.
[Mukhopadhyay 2012] Mukhopadhyay, A.; Dasgupta, A.K.; Chattopadhyay, D.; Chakrabarti, K. Improvement of thermostability and activity of pectate lyase in the presence of hydroxyapatite nanoparticles (2012), Biores. Technol., 116, 348-354.
[Liu 2012] Liu, Y.; Chen, G.; Wang, J.; Hao, Y.; Li, M.; Li, Y.; Hu, B.; Lu, F. Efficient expression of an alkaline pectate lyase gene from Bacillus subtilis and the characterization of the recombinant protein (2012), Biotechnol. Lett., 34, 109-115.
[Alahuhta 2015] Alahuhta, M.; Taylor, L.E.; Brunecky, R.; Sammond, D.W.; Michener, W.; Adams, M.W.; Himmel, M.E.; Bomble, Y.J.; Lunin, V. The catalytic mechanism and unique low pH optimum of Caldicellulosiruptor bescii family 3 pectate lyase (2015), Acta Crystallogr. Sect. D, 71, 1946-1954 .
[Liang 2015] Liang, C.; Gui, X.; Zhou, C.; Xue, Y.; Ma, Y.; Tang, S.Y. Improving the thermoactivity and thermostability of pectate lyase from Bacillus pumilus for ramie degumming (2015), Appl. Microbiol. Biotechnol., 99, 2673-2682 .
[Sasaki 2015] Sasaki, M.; Koide, O.; Kobayashi, T.; Usami, R.; Horikoshi, K. A pectate lyase from a deep subseafloor Georgenia muralis with unusual molecular characteristics (2015), Extremophiles, 19, 119-125 .
[Bai 2017] Bai, Y.; Wu, D.; Liu, F.; Li, Y.; Chen, P.; Lu, M.; Zheng, B. Characterization and functional analysis of the poplar pectate lyase-like gene PtPL1-18 reveal its role in the development of vascular tissues (2017), Front. Plant Sci., 8, 1123 .
[Yang 2018] Yang, Y.; Zhang, Y.; Li, B.; Yang, X.; Dong, Y.; Qiu, D. A Verticillium dahliae pectate lyase induces plant immune responses and contributes to virulence (2018), Front. Plant Sci., 9, 1271 .
[Kumar 2015] Kumar, S.; Jain, K.K.; Singh, A.; Panda, A.K.; Kuhad, R.C. Characterization of recombinant pectate lyase refolded from inclusion bodies generated in E. coli BL21(DE3) (2015), Protein Expr. Purif., 110, 43-51 .
[Chakraborty 2015] Chakraborty, S.; Sharma, K.; Mukherjee, J.; Gupta, M.N.; Goyal, A. Structural modelling, substrate binding and stability studies of endopectate lyase (PL1B) of family 1 polysaccharide lyase from Clostridium thermocellum (2015), Protein Pept. Lett., 22, 557-568 .
[Zhou 2017c] Zhou, M.; Wu, J.; Wang, T.; Gao, L.; Yin, H.; Lue, X. The purification and characterization of a novel alkali-stable pectate lyase produced by Bacillus subtilis PB1 (2017), World J. Microbiol. Biotechnol., 33, 190 .